Left side:
- (9Z)-hexadecenoyl-CoA [palmitoleoyl-CoA(4−)]: CHEBI:61540; formula C37H60N7O17P3S, charge -4; SMILES CCCCCC/C=C\CCCCCCCC(=O)SCCNC(=O)CCNC(=O)[C@H](O)C(C)(C)COP(=O)([O-])OP(=O)([O-])OC[C@H]1O[C@@H](n2cnc3c(N)ncnc32)[C@H](O)[C@@H]1OP(=O)([O-])[O-]
- malonyl-CoA [malonyl-CoA(5−)]: CHEBI:57384; formula C24H33N7O19P3S, charge -5; SMILES CC(C)(COP(=O)([O-])OP(=O)([O-])OC[C@H]1O[C@@H](n2cnc3c(N)ncnc32)[C@H](O)[C@@H]1OP(=O)([O-])[O-])[C@@H](O)C(=O)NCCC(=O)NCCSC(=O)CC(=O)[O-]
- H(+) [hydron]: CHEBI:15378; formula H, charge 1; SMILES [H+]
Right side:
- 3-oxo-(11Z)-octadecenoyl-CoA [(11Z)-3-oxooctadecenoyl-CoA(4−)]: CHEBI:76555; formula C39H62N7O18P3S, charge -4; SMILES CCCCCC/C=C\CCCCCCCC(=O)CC(=O)SCCNC(=O)CCNC(=O)[C@H](O)C(C)(C)COP(=O)([O-])OP(=O)([O-])OC[C@H]1O[C@@H](n2cnc3c(N)ncnc32)[C@H](O)[C@@H]1OP(=O)([O-])[O-]
- CO2 [carbon dioxide]: CHEBI:16526; formula CO2, charge 0; SMILES O=C=O
- CoA [coenzyme A(4−)]: CHEBI:57287; formula C21H32N7O16P3S, charge -4; SMILES CC(C)(COP(=O)([O-])OP(=O)([O-])OC[C@H]1O[C@@H](n2cnc3c(N)ncnc32)[C@H](O)[C@@H]1OP(=O)([O-])[O-])[C@@H](O)C(=O)NCCC(=O)NCCS
Reaction SMILES (left to right): CCCCCC/C=C\CCCCCCCC(=O)SCCNC(=O)CCNC(=O)[C@H](O)C(C)(C)COP(=O)([O-])OP(=O)([O-])OC[C@H]1O[C@@H](N2C=NC3=C2N=CN=C3N)[C@H](O)[C@@H]1OP(=O)([O-])[O-].CC(C)(COP(=O)([O-])OP(=O)([O-])OC[C@H]1O[C@@H](N2C=NC3=C2N=CN=C3N)[C@H](O)[C@@H]1OP(=O)([O-])[O-])[C@@H](O)C(=O)NCCC(=O)NCCSC(=O)CC(=O)[O-].[H+]>>CCCCCC/C=C\CCCCCCCC(=O)CC(=O)SCCNC(=O)CCNC(=O)[C@H](O)C(C)(C)COP(=O)([O-])OP(=O)([O-])OC[C@H]1O[C@@H](N2C=NC3=C2N=CN=C3N)[C@H](O)[C@@H]1OP(=O)([O-])[O-].O=C=O.CC(C)(COP(=O)([O-])OP(=O)([O-])OC[C@H]1O[C@@H](N2C=NC3=C2N=CN=C3N)[C@H](O)[C@@H]1OP(=O)([O-])[O-])[C@@H](O)C(=O)NCCC(=O)NCCS
Status: approved, chemically balanced.

Enzymes curated in Swiss-Prot (15 proteins, 12 organisms):
- Caenorhabditis elegans: elo-1, Long chain fatty acid elongase 1 (G5EEE5; physiological direction left-to-right; experimental; PMID:10829069)
- Homo sapiens (Human): ELOVL6, Very long chain fatty acid elongase 6 (Q9H5J4; physiological direction left-to-right; by similarity); ELOVL5, Very long chain fatty acid elongase 5 (Q9NYP7; physiological direction left-to-right; experimental; PMID:10970790)
- Mus musculus (Mouse): Elovl5, Very long chain fatty acid elongase 5 (Q8BHI7; physiological direction left-to-right; by similarity); Elovl6, Very long chain fatty acid elongase 6 (Q920L5; physiological direction left-to-right; experimental; PMID:17906635)
- Bos taurus (Bovine): ELOVL5, Very long chain fatty acid elongase 5 (Q2KJD9; physiological direction left-to-right; by similarity)
- Danio rerio (Zebrafish) (Brachydanio rerio): elovl6, Very long chain fatty acid elongase 6 (Q6PC64; physiological direction left-to-right; by similarity)
- Gallus gallus (Chicken): ELOVL6, Very long chain fatty acid elongase 6 (Q5ZJR8; physiological direction left-to-right; by similarity)
- Macaca fascicularis (Crab-eating macaque) (Cynomolgus monkey): ELOVL5, Very long chain fatty acid elongase 5 (Q4R516; physiological direction left-to-right; by similarity)
- Pongo abelii (Sumatran orangutan) (Pongo pygmaeus abelii): ELOVL5, Very long chain fatty acid elongase 5 (Q5RFL5; physiological direction left-to-right; by similarity)
- Rattus norvegicus (Rat): Elovl6, Very long chain fatty acid elongase 6 (Q920L6; physiological direction left-to-right; by similarity); Elovl5, Very long chain fatty acid elongase 5 (Q920L7; physiological direction left-to-right; by similarity)
- Tachysurus fulvidraco (Yellow catfish) (Pimelodus fulvidraco): ELOVL5, Very long chain fatty acid elongase 5 (A0A0C5PHQ7; physiological direction left-to-right; by similarity)
- Xenopus laevis (African clawed frog): elovl5, Very long chain fatty acid elongase 5 (Q32NI8; physiological direction left-to-right; by similarity)
- Xenopus tropicalis (Western clawed frog) (Silurana tropicalis): elovl5, Very long chain fatty acid elongase 5 (Q5M8U1; physiological direction left-to-right; by similarity)

Literature: PMID:10850979, PMID:23077002, PMID:20228221, PMID:10829069

These participants make up RHEA:39675: (9Z)-hexadecenoyl-CoA + malonyl-CoA + H(+) = 3-oxo-(11Z)-octadecenoyl-CoA + CO2 + CoA
Specific form of: a long-chain fatty acyl-CoA + malonyl-CoA + H(+) = a long-chain 3-oxo-fatty acyl-CoA + CO2 + CoA (RHEA:87635)
